Alkaloid biosynthesis in Camellia sinensis var. assamica (Assam tea) (Thea assamica)

Class: Alkaloid biosynthesis

Member: 3,7-dimethylxanthine N-methyltransferase TCS1, gene CS, UniProt A0A6C0WW38, EC 2.1.1.160
  1,7-dimethylxanthine + S-adenosyl-L-methionine => caffeine + S-adenosyl-L-homocysteine + H(+) [RHEA:10280] PMID:32193380
  theobromine + S-adenosyl-L-methionine => caffeine + S-adenosyl-L-homocysteine + H(+) [RHEA:20944] PMID:32193380
  7-methylxanthine + S-adenosyl-L-methionine => theobromine + S-adenosyl-L-homocysteine + H(+) [RHEA:24604] PMID:32193380
  Cofactors: Mg(2+)
  Function: Involved in the biosynthesis of caffeine in cv. Puer (PubMed:32193380). Involved in the biosynthesis of theacrine in cv. Kucha, a caffeine-like xanthine alkaloid with diverse beneficial biological activities including anti-depressive, sedative, and hypnotic activities, improving learning and memory, increasing exercise activity, and preventing nonalcoholic fatty liver disease (PubMed:32193380). Catalyzes the conversion of 7-methylxanthine (7mX) to theobromine and of theobromine to caffeine (PubMed:32193380). Has 3-N- and 1-N-methylation activity (PubMed:32193380).
  Evidence for the pathway: experimental (PMID:32193380)
Member: 3,7-dimethylxanthine N-methyltransferase CkTbS, gene TBS, UniProt A0A6C0WX00, EC 2.1.1.159
  7-methylxanthine + S-adenosyl-L-methionine => theobromine + S-adenosyl-L-homocysteine + H(+) [RHEA:24604] PMID:32193380
  Cofactors: Mg(2+)
  Function: Involved in the biosynthesis of caffeine in cv. Puer (PubMed:32193380). Involved in the biosynthesis of theacrine in cv. Kucha, a caffeine-like xanthine alkaloid with diverse beneficial biological activities including anti-depressive, sedative, and hypnotic activities, improving learning and memory, increasing exercise activity, and preventing nonalcoholic fatty liver disease (PubMed:32193380). Catalyzes the conversion of 7-methylxanthine (7mX) to theobromine but not able to convert paraxanthine to caffeine (PubMed:32193380).
  Evidence for the pathway: by similarity
Member: 1,3,7-trimethyluric acid N-methyltransferase CkTcS, gene TCS, UniProt A0A6C0WW36, EC 2.1.1.-
  1,3,7-trimethylurate + S-adenosyl-L-methionine => theacrine + S-adenosyl-L-homocysteine + H(+) [RHEA:65536] PMID:32193380
  Cofactors: Mg(2+)
  Function: Involved in the biosynthesis of theacrine, a caffeine-like xanthine alkaloid with diverse beneficial biological activities including anti-depressive, sedative, and hypnotic activities, improving learning and memory, increasing exercise activity, and preventing nonalcoholic fatty liver disease (PubMed:32193380). Mediates the conversion of 1,3,7-trimethyluric acid to theacrine (PubMed:32193380).
  Evidence for the pathway: experimental (PMID:32193380)
